SUGT1 (Homo sapiens): relations recorded in Comparative Toxicogenomics Database
Gene-to-gene relations here were derived automatically, often by joining two papers through a shared chemical. They need not mean that one gene acts on the other.

SUGT1 has its state changed by ADRA1A [PMID 20030735, 23184943]; ADRA1B [PMID 20030735, 23184943]; ADRA1D [PMID 20030735, 23184943]; ADRA2A [PMID 20030735, 23184943]; ADRA2B [PMID 20030735, 23184943]; ADRA2C [PMID 20030735, 23184943]; AGT [PMID 18331727, 23184943]; AKT1 [PMID 16094411, 23184943]; AQP7 [PMID 11972053, 32406909]; AQP9 [PMID 11972053, 19341753, 32406909]; AS3MT [PMID 28537708, 32406909]; ATP2B1 [PMID 16452157, 23184943]; ATP2B4 [PMID 16452157, 23184943]; BDKRB1 [PMID 23184943]; BDKRB2 [PMID 15363968, 17571167, 18054572, 23184943]; C5 [PMID 19284563, 19346296, 23184943]; CASR [PMID 17041782, 19781536, 21562303, 23184943]; CAV3 [PMID 21294223, 23184943]; CCL11 [PMID 10984371, 23184943]; CCL13 [PMID 10984371, 23184943]; CCL2 [PMID 10984371, 16771778, 23184943]; CCL5 [PMID 10984371, 23184943]; CCL7 [PMID 10984371, 23184943]; CCR10 [PMID 12055238, 23184943]; CCR4 [PMID 12055238, 23184943].
SUGT1 has its state changed by CCR8 [PMID 12055238, 23184943]; CCR9 [PMID 12055238, 23184943]; CD28 [PMID 14607919, 23184943]; CHRM1 [PMID 12456425, 23184943]; CHRNA7 [PMID 21051662, 21715663, 23184943]; CHRNB2 [PMID 21715663, 23184943]; CTSL [PMID 23968587, 32406909]; CXCL10 [PMID 23184943, 25833952]; CXCL12 [PMID 10984371, 11872090, 23184943]; CXCL2 [PMID 23184943, 25833952]; CXCL5 [PMID 23184943, 25833952]; CXCL8 [PMID 10984371, 11298490, 15748943, 23184943]; CXCL9 [PMID 12517959, 23184943, 25833952]; CXCR1 [PMID 11298490, 12055238, 23184943]; CXCR2 [PMID 11298490, 23184943, 25833952]; CXCR3 [PMID 12055238, 12517959, 23184943, 25833952]; CXCR4 [PMID 12055238, 23184943]; CXCR5 [PMID 12055238, 23184943]; CYP2E1 [PMID 19028543, 23184943]; CYSLTR1 [PMID 8014876, 9934474, 10391245, 10462554, 10509933, 11093801 and 6 more]; CYSLTR2 [PMID 11093801, 23184943]; EDN1 [PMID 19429182, 23184943]; EGF [PMID 11527950, 23184943]; F2 [PMID 2125206, 22244921, 23184943]; F2RL1 [PMID 16793902, 17571167, 23184943].
SUGT1 has its state changed by F2RL3 [PMID 16702038, 23184943]; GPBAR1 [PMID 23022524, 23184943]; GSTO1 [PMID 16930657, 32406909]; HCAR3 [PMID 19237584, 23184943]; HRH1 [PMID 2419744, 11238657, 19443731, 23184943, 32061592]; HRH4 [PMID 11181941, 17507084, 23184943]; IFNG [PMID 23184943, 23747339, 26609140]; IL1B [PMID 23184943, 23747339]; ITPR1 [PMID 17241155, 23184943]; KCNN4 [PMID 14985237, 23184943]; KDR [PMID 23184943]; KNG1 [PMID 10535458, 15363968, 18054572, 23184943]; OGA; OR1D2 [PMID 21454470, 23184943]; P2RX3 [PMID 12694404, 23184943]; P2RX7 [PMID 23184943]; P2RY1 [PMID 12694404, 23184943]; P2RY2 [PMID 23184943]; P2RY4 [PMID 12694404, 23184943]; PAFAH1B1 [PMID 15001556, 23184943]; PDGFB [PMID 19576918, 23184943]; PKD1 [PMID 15001556, 23184943]; PKD2 [PMID 15001556, 23184943]; PLA2G1B [PMID 15528384, 23184943]; PNP [PMID 12928150, 19248796, 32406909].
SUGT1 has its state changed by PON2 [PMID 16141008, 23184943]; PRKCE [PMID 16793902, 23184943]; PRKD1 [PMID 15471852, 23184943]; PTGDR2 [PMID 16256979, 23184943]; PTGIR [PMID 23184943]; PTH [PMID 16094769, 23184943]; RYR1 [PMID 16372898, 18719443, 19191329, 23184943]; SCT [PMID 1220513, 23184943]; SLCO1B1 [PMID 16479312, 32406909]; SPHK1 [PMID 23184943]; STIM1 [PMID 18439569, 23184943]; TGFA [PMID 9263032, 11527950, 23184943]; TGFB1 [PMID 15703175, 23184943]; TNF [PMID 18704935, 23184943, 23747339, 26609140]; TRPA1 [PMID 17314320, 17684094, 19507004, 23184943]; TRPC1 [PMID 23184943, 24953315]; TRPC6 [PMID 11535132, 14551041, 21562303, 23184943]; TRPM2 [PMID 22036725, 23184943]; TRPM7 [PMID 19515901, 23184943]; TRPV1 [PMID 11606325, 16597917, 17332266, 17508023, 19602228, 23184943]; TRPV2 [PMID 23184943]; TRPV4 [PMID 18355916, 23184943]; TRPV5 [PMID 23184943, 23747339]; TRPV6 [PMID 17292493, 19996302, 21146870, 23184943, 30170189]; VEGFA [PMID 14551041, 23184943, 30524369].
SUGT1 is affected by 2-amino-14,16-dimethyloctadecan-3-ol [PMID 32044396]; 2-methylcholine [PMID 21179406]; 4,4'-sulfonyldiphenol [PMID 34186270]; ATP [PMID 23184943]; Arsenic Trioxide [PMID 20458559]; Ca ++ [PMID 23184943]; Delta(9)-tetrahydrocannabinol [PMID 29691375]; FR900359 [PMID 37730182]; Lactic Acid [PMID 30851411]; N-methyl-4-phenylpyridinium [PMID 24810058]; Resveratrol [PMID 23557933]; Zinc deficiency [PMID 18593933]; acrylamide [PMID 32763439]; all-trans-retinoic acid [PMID 16604517, 33167477]; arsenite(3-) [PMID 32406909]; benzo[a]pyrene [PMID 27901495]; bisphenol F [PMID 34186270]; caffeine [PMID 35688186]; cobalt dichloride [PMID 16622835]; crocidolite asbestos [PMID 29279043, 29523930]; cyclosporin A [PMID 19770486, 20106945, 25562108]; dicrotophos [PMID 28302478]; enzyme inhibitor [PMID 23301498]; hexadecanoic acid [PMID 28073184]; ivermectin [PMID 32959892].
SUGT1 is affected by methyl methanesulfonate [PMID 23649840]; nickel sulfate [PMID 16780908]; ozone [PMID 35430440]; temozolomide [PMID 31758290]; urethane [PMID 28818685]; valproic acid [PMID 17292431, 25979313].
SUGT1 is in a complex with CHORDC1; G3BP1; ITGB1BP2.